Organism: Haloarcula marismortui (strain ATCC 43049 / DSM 3752 / JCM 8966 / VKM B-1809) (Halobacterium marismortui)

Sub-pathway: (S)-dihydroorotate from bicarbonate
Step 2 of 3: Aspartate carbamoyltransferase catalytic subunit, gene pyrB (rrnAC1225), UniProt Q5V2T3, EC 2.1.3.2
  carbamoyl phosphate + L-aspartate = N-carbamoyl-L-aspartate + phosphate + H(+) [RHEA:20013]
  Function: Catalyzes the condensation of carbamoyl phosphate and aspartate to form carbamoyl aspartate and inorganic phosphate, the committed step in the de novo pyrimidine nucleotide biosynthesis pathway.
  Evidence for the pathway: by sequence model

Sub-pathway: orotate from (S)-dihydroorotate (quinone route)
Step 1 of 1: Dihydroorotate dehydrogenase (quinone), gene pyrD (rrnAC2969), UniProt Q5UYF1, EC 1.3.5.2
  (S)-dihydroorotate + a quinone = orotate + a quinol [RHEA:30187]
  Cofactors: FMN
  Location: Cell membrane; Peripheral membrane protein
  Function: Catalyzes the conversion of dihydroorotate to orotate with quinone as electron acceptor.

Sub-pathway: UMP from orotate
Step 2 of 2: Orotidine 5'-phosphate decarboxylase, gene pyrF (rrnAC1515), UniProt Q5V216, EC 4.1.1.23
  orotidine 5'-phosphate + H(+) = UMP + CO2 [RHEA:11596]
  Evidence for the pathway: by sequence model

Pathway: UMP biosynthesis via de novo pathway (pyrimidine metabolism) in Haloarcula marismortui (strain ATCC 43049 / DSM 3752 / JCM 8966 / VKM B-1809) (Halobacterium marismortui).
